Organism: Acidithiobacillus ferrooxidans (strain ATCC 53993 / BNL-5-31) (Leptospirillum ferrooxidans (ATCC 53993))

Member: Phospho-N-acetylmuramoyl-pentapeptide-transferase, gene mraY (Lferr_0388), UniProt B5ELC6, EC 2.7.8.13
  UDP-N-acetyl-alpha-D-muramoyl-L-alanyl-gamma-D-glutamyl-meso-2,6-diaminopimeloyl-D-alanyl-D-alanine + di-trans,octa-cis-undecaprenyl phosphate = di-trans,octa-cis-undecaprenyl diphospho-N-acetyl-alpha-D-muramoyl-L-alanyl-D-glutamyl-meso-2,6-diaminopimeloyl-D-alanyl-D-alanine + UMP [RHEA:28386]
  Cofactors: Mg(2+)
  Location: Cell inner membrane; Multi-pass membrane protein
  Evidence for the pathway: by sequence model
Member: UDP-N-acetylglucosamine 1-carboxyvinyltransferase, gene murA (Lferr_2648), UniProt B5EQE5, EC 2.5.1.7
  phosphoenolpyruvate + UDP-N-acetyl-alpha-D-glucosamine = UDP-N-acetyl-3-O-(1-carboxyvinyl)-alpha-D-glucosamine + phosphate [RHEA:18681]
  Location: Cytoplasm
  Evidence for the pathway: by sequence model
Member: UDP-N-acetylmuramate--L-alanine ligase, gene murC (Lferr_0384), UniProt B5ELC2, EC 6.3.2.8
  UDP-N-acetyl-alpha-D-muramate + L-alanine + ATP = UDP-N-acetyl-alpha-D-muramoyl-L-alanine + ADP + phosphate + H(+) [RHEA:23372]
  Location: Cytoplasm
  Evidence for the pathway: by sequence model
Member: UDP-N-acetylglucosamine--N-acetylmuramyl-(pentapeptide) pyrophosphoryl-undecaprenol N-acetylglucosamine transferase, gene murG (Lferr_0385), UniProt B5ELC3, EC 2.4.1.227
  di-trans,octa-cis-undecaprenyl diphospho-N-acetyl-alpha-D-muramoyl-L-alanyl-D-glutamyl-meso-2,6-diaminopimeloyl-D-alanyl-D-alanine + UDP-N-acetyl-alpha-D-glucosamine = di-trans,octa-cis-undecaprenyl diphospho-[N-acetyl-alpha-D-glucosaminyl-(1->4)]-N-acetyl-alpha-D-muramoyl-L-alanyl-D-glutamyl-meso-2,6-diaminopimeloyl-D-alanyl-D-alanine + UDP + H(+) [RHEA:31227]
  Location: Cell inner membrane; Peripheral membrane protein; Cytoplasmic side
  Function: Cell wall formation. Catalyzes the transfer of a GlcNAc subunit on undecaprenyl-pyrophosphoryl-MurNAc-pentapeptide (lipid intermediate I) to form undecaprenyl-pyrophosphoryl-MurNAc-(pentapeptide)GlcNAc (lipid intermediate II).
  Evidence for the pathway: by sequence model

Pathway: peptidoglycan biosynthesis (cell wall biogenesis) in Acidithiobacillus ferrooxidans (strain ATCC 53993 / BNL-5-31) (Leptospirillum ferrooxidans (ATCC 53993)).
